EC 2.8.1.1: thiosulfate sulfurtransferase (BRENDA) (part 4 of 4)

Protein in Brassica rapa subsp. rapa: studied in [Westley 1973]
Reaction and mechanism in Brassica rapa subsp. rapa: thiosulfate + cyanide = sulfite + thiocyanate + H+ (mechanism) [Westley 1973]
Natural substrates and products in Brassica rapa subsp. rapa: thiosulfate + cyanide <=> sulfite + thiocyanate (overview: function of the enzyme in certain bacterial species) [Westley 1973]
Substrates and products in Brassica rapa subsp. rapa: alkyl sulfinate + cyanide <=> ? [Westley 1973]; aryl sulfinate + cyanide -> ? [Westley 1973]; no substrates: dithiols which oxidize to cyclic disulfides having more than 5 ring members, i.e. larger than the dithiolane ring of oxidized lipoate [Westley 1973]; thiosulfate + borohydride -> ? [Westley 1973]; thiosulfate + cyanide <=> sulfite + thiocyanate [Westley 1973]; thiosulfate + dithionite -> ? [Westley 1973]; thiosulfate + sulfite <=> sulfite + thiosulfate [Westley 1973]; thiosulfonate + cyanide -> ? [Westley 1973]
Inhibitors (-) in Brassica rapa subsp. rapa: CN- [Westley 1973]; dithioerythritol [Westley 1973]; dithiothreitol [Westley 1973]; SO32- [Westley 1973]
Localisation in Brassica rapa subsp. rapa: chloroplast [Westley 1973]

Protein in Brassica sp.: cabbage [Westley 1973]
Reaction and mechanism in Brassica sp.: thiosulfate + cyanide = sulfite + thiocyanate + H+ (mechanism) [Westley 1973]
Natural substrates and products in Brassica sp.: thiosulfate + cyanide <=> sulfite + thiocyanate (overview: function of the enzyme in certain bacterial species) [Westley 1973]
Substrates and products in Brassica sp.: alkyl sulfinate + cyanide <=> ? [Westley 1973]; aryl sulfinate + cyanide -> ? [Westley 1973]; no substrates: dithiols which oxidize to cyclic disulfides having more than 5 ring members, i.e. larger than the dithiolane ring of oxidized lipoate [Westley 1973]; thiosulfate + borohydride -> ? [Westley 1973]; thiosulfate + cyanide <=> sulfite + thiocyanate [Westley 1973]; thiosulfate + dithionite -> ? [Westley 1973]; thiosulfate + sulfite <=> sulfite + thiosulfate [Westley 1973]; thiosulfonate + cyanide -> ? [Westley 1973]
Inhibitors (-) in Brassica sp.: CN- [Westley 1973]; dithioerythritol [Westley 1973]; dithiothreitol [Westley 1973]; SO32- [Westley 1973]
Localisation in Brassica sp.: chloroplast [Westley 1973]

Protein in Petroselinum crispum: parsley [Westley 1973]
Reaction and mechanism in Petroselinum crispum: thiosulfate + cyanide = sulfite + thiocyanate + H+ (mechanism) [Westley 1973]
Natural substrates and products in Petroselinum crispum: thiosulfate + cyanide <=> sulfite + thiocyanate (overview: function of the enzyme in certain bacterial species) [Westley 1973]
Substrates and products in Petroselinum crispum: alkyl sulfinate + cyanide <=> ? [Westley 1973]; aryl sulfinate + cyanide -> ? [Westley 1973]; no substrates: dithiols which oxidize to cyclic disulfides having more than 5 ring members, i.e. larger than the dithiolane ring of oxidized lipoate [Westley 1973]; thiosulfate + borohydride -> ? [Westley 1973]; thiosulfate + cyanide <=> sulfite + thiocyanate [Westley 1973]; thiosulfate + dithionite -> ? [Westley 1973]; thiosulfate + sulfite <=> sulfite + thiosulfate [Westley 1973]; thiosulfonate + cyanide -> ? [Westley 1973]
Inhibitors (-) in Petroselinum crispum: CN- [Westley 1973]; dithioerythritol [Westley 1973]; dithiothreitol [Westley 1973]; SO32- [Westley 1973]
Localisation in Petroselinum crispum: chloroplast [Westley 1973]

Protein in Spinacia oleracea: spinach [Westley 1973]
Reaction and mechanism in Spinacia oleracea: thiosulfate + cyanide = sulfite + thiocyanate + H+ (mechanism) [Westley 1973]
Natural substrates and products in Spinacia oleracea: thiosulfate + cyanide <=> sulfite + thiocyanate (overview: function of the enzyme in certain bacterial species) [Westley 1973]
Substrates and products in Spinacia oleracea: alkyl sulfinate + cyanide <=> ? [Westley 1973]; aryl sulfinate + cyanide -> ? [Westley 1973]; no substrates: dithiols which oxidize to cyclic disulfides having more than 5 ring members, i.e. larger than the dithiolane ring of oxidized lipoate [Westley 1973]; thiosulfate + borohydride -> ? [Westley 1973]; thiosulfate + cyanide <=> sulfite + thiocyanate [Westley 1973]; thiosulfate + dithionite -> ? [Westley 1973]; thiosulfate + sulfite <=> sulfite + thiosulfate [Westley 1973]; thiosulfonate + cyanide -> ? [Westley 1973]
Inhibitors (-) in Spinacia oleracea: CN- [Westley 1973]; dithioerythritol [Westley 1973]; dithiothreitol [Westley 1973]; SO32- [Westley 1973]
Localisation in Spinacia oleracea: chloroplast [Westley 1973]

Protein in Eidolon helvum: studied in [Agboola 2004]
Substrates and products in Eidolon helvum: thiosulfate + cyanide -> sulfite + thiocyanate [Agboola 2004]
Inhibitors (-) in Eidolon helvum: Ba2+ [Agboola 2004]; Hg2+ [Agboola 2004]
KM in Eidolon helvum: 13.5 mM for cyanide [Agboola 2004]; 19.5 mM for thiosulfate [Agboola 2004]
Localisation in Eidolon helvum: cytosol [Agboola 2004]
Source tissue in Eidolon helvum: liver [Agboola 2004]
Molecular weight in Eidolon helvum: 36000 Da (gel filtration) [Agboola 2004]
pH optimum in Eidolon helvum: 9 [Agboola 2004]
pH range in Eidolon helvum: 5.5-10.5 (pH 5.5: about 45% of maximal activity, pH 10.5: about 95% of maximal activity, pH 11.0: about 15% of maximal activity) [Agboola 2004]
Temperature optimum in Eidolon helvum: 35 °C [Agboola 2004]
Thermal stability in Eidolon helvum: 30 °C (60 min, stable) [Agboola 2004]; 40 °C (60 min, about 40% loss of activity) [Agboola 2004]; 50 °C (60 min, about 60% loss of activity) [Agboola 2004]; 60 °C (10 min, about 90% loss of activity) [Agboola 2004]

Protein in Acidithiobacillus ferrooxidans / Desulfotomaculum nigrificans / Thiobacillus denitrificans: studied in [Westley 1973]
Reaction and mechanism in Acidithiobacillus ferrooxidans / Desulfotomaculum nigrificans / Thiobacillus denitrificans: thiosulfate + cyanide = sulfite + thiocyanate + H+ (mechanism) [Westley 1973]
Natural substrates and products in Acidithiobacillus ferrooxidans / Desulfotomaculum nigrificans / Thiobacillus denitrificans: thiosulfate + cyanide <=> sulfite + thiocyanate (overview: function of the enzyme in certain bacterial species) [Westley 1973]
Substrates and products in Acidithiobacillus ferrooxidans / Desulfotomaculum nigrificans / Thiobacillus denitrificans: alkyl sulfinate + cyanide <=> ? [Westley 1973]; aryl sulfinate + cyanide -> ? [Westley 1973]; no substrates: dithiols which oxidize to cyclic disulfides having more than 5 ring members, i.e. larger than the dithiolane ring of oxidized lipoate [Westley 1973]; thiosulfate + borohydride -> ? [Westley 1973]; thiosulfate + cyanide <=> sulfite + thiocyanate [Westley 1973]; thiosulfate + dithionite -> ? [Westley 1973]; thiosulfate + sulfite <=> sulfite + thiosulfate [Westley 1973]; thiosulfonate + cyanide -> ? [Westley 1973]
Inhibitors (-) in Acidithiobacillus ferrooxidans / Desulfotomaculum nigrificans / Thiobacillus denitrificans: CN- [Westley 1973]; dithioerythritol [Westley 1973]; dithiothreitol [Westley 1973]; SO32- [Westley 1973]

Protein in Equus caballus: comparison of enzyme activity with several tissues of sheep, cattle, goat, camel, dog, chicken and human [Aminlari 2007]
Specific activity in Equus caballus: 0.01 µmol/min/mg (enzyme from stomach, pH 9.2, 37°C) [Aminlari 2007]; 0.03 µmol/min/mg (enzyme from lung, pH 9.2, 37°C) [Aminlari 2007]; 0.15 µmol/min/mg (enzyme from brain, pH 9.2, 37°C) [Aminlari 2007]; 0.15 µmol/min/mg (enzyme from muscle, pH 9.2, 37°C) [Aminlari 2007]; 1.4 µmol/min/mg (enzyme from kidney, pH 9.2, 37°C) [Aminlari 2007]; 1.7 µmol/min/mg (enzyme from liver, pH 9.2, 37°C) [Aminlari 2007]
Source tissue in Equus caballus: brain [Aminlari 2007]; epithelium (of rumen) [Aminlari 2007]; kidney (cortex and medula) [Aminlari 2007]; liver [Aminlari 2007]; lung [Aminlari 2007]; muscle (and muscular layer of rumen) [Aminlari 2007]; stomach [Aminlari 2007]

Protein in Cavia porcellus: studied in [Anosike 1982]
Natural substrates and products in Cavia porcellus: thiosulfate + cyanide -> sulfite + thiocyanate [Anosike 1982]
Activators (+) in Cavia porcellus: 2-mercaptoethanol (activates in direction of SCN-formation at low CN- concentrations) [Anosike 1982]; L-cysteine (activates in direction of SCN-formation at low CN- concentrations) [Anosike 1982]
KM in Cavia porcellus: 14.2 mM for CN- [Anosike 1982]; 35.7 mM for thiosulfate [Anosike 1982]; 127.8 mM for thiosulfate (cytosolic) [Anosike 1982]
Specific activity in Cavia porcellus: 6 µmol/min/mg [Anosike 1982]
Source tissue in Cavia porcellus: liver [Anosike 1982]
Molecular weight in Cavia porcellus: 37000 Da [Anosike 1982]
pH optimum in Cavia porcellus: 7.5 [Anosike 1982]
Temperature optimum in Cavia porcellus: 20 °C [Anosike 1982]
Purification in Cavia porcellus: partial [Anosike 1982]

Protein in Trichoderma harzianum: strains: O90, O77, O10, O82, O80 [Ezzi 2003]
Natural substrates and products in Trichoderma harzianum: thiosulfate + cyanide -> sulfite + thiocyanate [Ezzi 2003]
KM in Trichoderma harzianum: 6 mM for CN- (30°C, pH 8.5, strain O77) [Ezzi 2003]; 7 mM for CN- (30°C, pH 8.5, strain O82) [Ezzi 2003]; 9 mM for CN- (30°C, pH 8.5, strain O80) [Ezzi 2003]; 16 mM for CN- (30°C, pH 8.5, strain O90 and strain O10) [Ezzi 2003]
pH optimum in Trichoderma harzianum: 8.5-10.5 (strain O90 and strain O77) [Ezzi 2003]; 8.5-11.5 (strain O10) [Ezzi 2003]; 10.5 (strain O82) [Ezzi 2003]; 11.5 (strain O80) [Ezzi 2003]
Temperature optimum in Trichoderma harzianum: 35 °C (strain O77 and strain O80) [Ezzi 2003]; 35-55 °C (strain O90) [Ezzi 2003]; 45 °C (strain O10 and strain O82) [Ezzi 2003]

Protein in Oncorhynchus mykiss: chinese hamster [Trevino 1995]
Natural substrates and products in Oncorhynchus mykiss: thiosulfate + cyanide -> sulfite + thiocyanate [Trevino 1995]
KM in Oncorhynchus mykiss: 5.6 mM for thiosulfate (mutant rhodanese) [Trevino 1995]; 7.9 mM for thiosulfate (recombinant rhodanese) [Trevino 1995]
Specific activity in Oncorhynchus mykiss: 491 µmol/min/mg (C-terminally extended mutant enzyme) [Trevino 1995]; 818 µmol/min/mg (recombinant wild-type) [Trevino 1995]
Source tissue in Oncorhynchus mykiss: ovary [Trevino 1995]
Variants in Oncorhynchus mykiss: last 5 amino acids replaced by 28 residues of unrelated sequence, no differences to kinetic constants of wild-type enzyme [Trevino 1995]
Subunits in Oncorhynchus mykiss: monomer (1 * 33000, SDS-PAGE) [Trevino 1995]
Molecular weight in Oncorhynchus mykiss: 33000 Da (1 * 33000, SDS-PAGE) [Trevino 1995]; 33000-34000 Da (hydrophobic column chromatography) [Trevino 1995]
Cloning in Oncorhynchus mykiss: expression in Escherichia coli [Trevino 1995]

Protein in Xylella fastidiosa: studied in [de Paula 2020]
Substrates and products in Xylella fastidiosa: thiosulfate + cyanide -> sulfite + thiocyanate [de Paula 2020]; thiosulfate + dithiothreitol -> ? [de Paula 2020]; thiosulfate + glutathione -> ? [de Paula 2020]
Cofactors in Xylella fastidiosa: Fe-S center (protein contains an Fe-S cluster) [de Paula 2020]
Function in Xylella fastidiosa: physiological function (GLP can detoxify cyanide and transfer inorganic sulfur to acceptor molecules in vitro. The biological activity of GLP relies on the cysteine residues in the Grx and thiosulfate sulfurtransferase/rhodanese domain (Cys33 and Cys266, respectively). Expression of GLP in Escherichia coli can protect bacteria against high concentrations of cyanide and hydrogen peroxide) [de Paula 2020]
Variants in Xylella fastidiosa: C266S (activity is completely abolished, similar to wild-type, mutant is able to form high molecular weight oligomers (> 600 kDa)) [de Paula 2020]; C33S (about 3fold increase in sulfurtransferase activity, mutation destabilizes the quaternary structure) [de Paula 2020]
Names used in Xylella fastidiosa: GLP [de Paula 2020]; glutaredoxin-like protein [de Paula 2020]; XF_2394 [de Paula 2020]

Protein in Staphylococcus aureus: studied in [Higgins 2015]
Natural substrates and products in Staphylococcus aureus: thiosulfate + cyanide -> sulfite + thiocyanate [Higgins 2015]
Substrates and products in Staphylococcus aureus: the N-terminal domain of CstA exhibits thiosulfate sulfurtransferase activity [Higgins 2015]
Function in Staphylococcus aureus: physiological function (thiosulfate sulfurtransferases PspE and GlpE contribute to virulence of Salmonella typhimurium in the mouse model of systemic disease. GlpE but not PspE is important for resistance to H2O2. Both enzymes do not contribute to nitric oxid stress, to synthesis of essential sulfur containing amino acids, nor to detoxification of cyanide) [Higgins 2015]
Subunits in Staphylococcus aureus: monomer (1 * 21600, small-angle X-ray scattering and gel filtration) [Higgins 2015]
Molecular weight in Staphylococcus aureus: 21600 Da [Higgins 2015]
Names used in Staphylococcus aureus: CsoR-like sulfurtransferase repressor [Higgins 2015]; CST [Higgins 2015]; rhodanese [Higgins 2015]; TST [Higgins 2015]

Protein in Salmonella enterica: serovar typhimurium [Wallrodt 2013]
Natural substrates and products in Salmonella enterica: thiosulfate + cyanide -> sulfite + thiocyanate [Wallrodt 2013]
Function in Salmonella enterica: physiological function (thiosulfate sulfurtransferases PspE and GlpE contribute to virulence of Salmonella typhimurium in the mouse model of systemic disease. GlpE but not PspE is important for resistance to H2O2. Both enzymes do not contribute to nitric oxid stress, to synthesis of essential sulfur containing amino acids, nor to detoxification of cyanide) [Wallrodt 2013]
Names used in Salmonella enterica: GlpE [Wallrodt 2013]; PspE [Wallrodt 2013]; TST [Wallrodt 2013]

Protein in Rhodopseudomonas palustris: studied in [Vazquez 1987]
Natural substrates and products in Rhodopseudomonas palustris: thiosulfate + cyanide -> sulfite + thiocyanate [Vazquez 1987]
Specific activity in Rhodopseudomonas palustris: 297.9 µmol/min/mg [Vazquez 1987]
Subunits in Rhodopseudomonas palustris: monomer (1 * 16500) [Vazquez 1987]
Molecular weight in Rhodopseudomonas palustris: 16500 Da [Vazquez 1987]

Protein in Chlorocebus aethiops: vervet monkey [Van Rensburg 1984]
Natural substrates and products in Chlorocebus aethiops: thiosulfate + cyanide -> sulfite + thiocyanate [Van Rensburg 1984]
Specific activity in Chlorocebus aethiops: 242 µmol/min/mg [Van Rensburg 1984]
Source tissue in Chlorocebus aethiops: liver [Van Rensburg 1984]
Molecular weight in Chlorocebus aethiops: 37000 Da (gel filtration) [Van Rensburg 1984]

Protein in Mycobacterium tuberculosis H37Rv: studied in [Witholt 2008]; cysA1 (P9WHF9) (cf. EC 2.8.1.2) [Meza 2019]
Natural substrates and products in Mycobacterium tuberculosis H37Rv: thiosulfate + cyanide -> sulfite + thiocyanate (thiocyanate is less toxic than cyanide) [Witholt 2008]
Substrates and products in Mycobacterium tuberculosis H37Rv: thiosulfate + cyanide -> sulfite + thiocyanate [Witholt 2008, Meza 2019]; 3-mercaptopyruvate + cyanide -> pyruvate + thiocyanate [Meza 2019]

Protein in Columbia domesticus: studied in [Al-Qarawi 2001]
Natural substrates and products in Columbia domesticus: thiosulfate + cyanide -> sulfite + thiocyanate [Al-Qarawi 2001]
Source tissue in Columbia domesticus: kidney [Al-Qarawi 2001]; liver [Al-Qarawi 2001]

Protein in Xylella fastidiosa 9a5c: studied in [de Paula 2020]
Substrates and products in Xylella fastidiosa 9a5c: thiosulfate + cyanide -> sulfite + thiocyanate [de Paula 2020]; thiosulfate + dithiothreitol -> ? [de Paula 2020]; thiosulfate + glutathione -> ? [de Paula 2020]

Protein in Fusarium oxysporum: studied in [Ezzi 2003]
Natural substrates and products in Fusarium oxysporum: thiosulfate + cyanide -> sulfite + thiocyanate [Ezzi 2003]
KM in Fusarium oxysporum: 3 mM for CN- (30°C, pH 8.5) [Ezzi 2003]

Protein in Fusarium solani: studied in [Ezzi 2003]
Natural substrates and products in Fusarium solani: thiosulfate + cyanide -> sulfite + thiocyanate [Ezzi 2003]
KM in Fusarium solani: 2 mM for CN- (30°C, pH 8.5) [Ezzi 2003]

References:
[Vazquez 1987] Vazquez, E.S.; Buzaleh, A.M.; Wider, E.A.; Battle, A.M.Del C. Porphyrin biosynthesis in Rp. palustris. X. Purification and some properties of rhodanese (1987), Int. J. Biochem., 19, 1193-1197.
[Van Rensburg 1984] Van Rensburg, L.J.; Schabort, J.C. Rhodanese from Cercopithecus aethiops (vervet monkey) liver. I. Purification and some physical characteristics (1984), Int. J. Biochem., 16, 539-546.
[Anosike 1982] Anosike, E.O.; Jack, A.S. A comparison of some biochemical properties of liver thiosulphate sulphurtransferase from guinea pig (Lepus caniculus) & albino rat (1982), Indian J. Biochem. Biophys., 19, 13-16.
[Westley 1973] Westley, J. Rhodanese (1973), Adv. Enzymol. Relat. Areas Mol. Biol., 39, 327-368.
[Trevino 1995] Trevino, R.J.; Hunt, J.; Horowitz, P.M.; Chirgwin, J.M. Chinese hamster rhodanese cDNA: activity of the expressed protein is not blocked by a C-terminal extension (1995), Protein Expr. Purif., 6, 693-699.
[Ezzi 2003] Ezzi, M.I.; Pascual, J.A.; Gould, B.J.; Lynch, J.M. Characterization of the rhodanese enzyme in Trichoderma spp (2003), Enzyme Microb. Technol., 32, 629-634.
[Al-Qarawi 2001] Al-Qarawi, A.A.; Mousa, H.M.; Ali, B.H. Tissue and intracellular distribution of rhodanese and mercaptopyruvate sulfurtransferase in ruminants and birds (2001), Vet. Res., 32, 63-70.
[Agboola 2004] Agboola, F.K.; Okonji, R.E. Presence of rhodanese in the cytosolic fraction of the fruit bat (Eidolon helvum) liver (2004), J. Biochem. Mol. Biol., 37, 275-281.
[Aminlari 2007] Aminlari, M.; Malekhusseini, A.; Akrami, F.; Ebrahimnejad, H. Cyanide-metabolizing enzyme rhodanese in human tissues: comparison with domestic animals (2007), Comp. Clin. Pathol., 16, 47-51.
[Witholt 2008] Witholt, S.J.; Sankaranarayanan, R.; Garen, C.R.; Cherney, M.M.; Cherney, L.T.; James, M.N. Expression, purification, crystallization and preliminary X-ray analysis of Rv3117, a probable thiosulfate sulfurtransferase (CysA3) from Mycobacterium tuberculosis (2008), Acta Crystallogr. Sect. F, 64, 541-544.
[Higgins 2015] Higgins, K.A.; Peng, H.; Luebke, J.L.; Chang, F.M.; Giedroc, D.P. Conformational analysis and chemical reactivity of the multidomain sulfurtransferase, Staphylococcus aureus CstA (2015), Biochemistry, 54, 2385-2398.
[Wallrodt 2013] Wallrodt, I.; Jelsbak, L.; Thorndahl, L.; Thomsen, L.E.; Lemire, S.; Olsen, J.E. The putative thiosulfate sulfurtransferases PspE and GlpE contribute to virulence of Salmonella Typhimurium in the mouse model of systemic disease (2013), PLoS ONE, 8, e70829.
[de Paula 2020] de Paula, C.P.; Dos Santos, M.C.; Tairum, C.A.; Breyer, C.A.; Toledo-Silva, G.; Toyama, M.H.; Mori, G.M.; de Oliveira, M.A. Glutaredoxin-like protein (GLP)-a novel bacteria sulfurtransferase that protects cells against cyanide and oxidative stresses (2020), Appl. Microbiol. Biotechnol., 104, 5477-5492 .
[Meza 2019] Meza, A.; Cambui, C.; Moreno, A.; Fessel, M.; Balan, A. Mycobacterium tuberculosis CysA2 is a dual sulfurtransferase with activity against thiosulfate and 3-mercaptopyruvate and interacts with mammalian cells (2019), Sci. Rep., 9, 16791 .